ANKRD17: innate immunity interactions
Curated in InnateDB. Organism: Homo sapiens.

- ZC3H3 interacts with ANKRD17 (physical association). anti bait coimmunoprecipitation, epithelial cell, embryonic kidney cell line, PMID 26186194